Polycomb repressive complex 2.1, EZH1-RBBP4-PCL1-PALI1 variant
Organism: Homo sapiens
Complex Portal accession: CPX-2569
Also called: ESC/E(Z) complex; PRC2.1 complex

Histone-lysine N-methyltransferase which trimethylates Lys-10 (H3K9me3) and Lys-28 on histone H3 (H3K27me3) leading to transcriptional silencing of genes critical for development and stem cell differentiation. Also mediates mono and dimethylation of H3K27. PRC2 is preferably targeted to CpG islands in cells. EZH1-containing PRC2 displays a high binding affinity towards nucleosomes and exhibits chromatin compaction activity.

Properties: The core of PRC2 is organized into an upper catalytic lobe comprised of EZH1/2, EED, and the C-terminus of SUZ12, and a lower regulatory lobe containing RBBP4/7 and the N-terminus of SUZ12.

Gene Ontology: ESC/E(Z) complex (GO:0035098); histone methyltransferase activity (H3-K27 specific) (GO:0046976); negative regulation of transcription by RNA polymerase II (GO:0000122); nucleus (GO:0005634); heterochromatin formation (GO:0031507)

Components:
1. PHF1 (PHD finger protein 1, UniProt O43189)
2. EED (Polycomb protein EED, UniProt O75530), 1 copy
3. RBBP4 (Histone-binding protein RBBP4, UniProt Q09028), 1 copy
4. SUZ12 (Polycomb protein SUZ12, UniProt Q15022), 1 copy
5. EZH1 (Histone-lysine N-methyltransferase EZH1, UniProt Q92800), 1 copy
6. LCOR (Ligand-dependent corepressor, UniProt Q96JN0)

EC: 2.1.1.356
Rhea reactions: RHEA:60292
Reactome: R-HSA-5084089
PDB structures: 7KTP
EMDB maps: EMD-23025
Evidence: biological system reconstruction evidence based on inference from background scientific knowledge used in manual assertion (ECO:0005547)
References: PMID 33514705, PMID 35800061